Regulon: OAF3 regulon
Species: Saccharomyces cerevisiae S288c
Database: YEASTRACT+
Systematic name: YKR064W
Product: Oaf3p
Targets: 218 genes: 27 with DNA binding evidence, 196 with expression evidence, 5 with both
Sign: positive means that the factor raises the gene's expression

Chip-on-chip (direct evidence; Harbison 2004, PMID 15343339). Strain S288c. Condition: YPD medium; mid-log phase. Genes bound (4):
YBR137W, YHK8, HXT16, YMR315W

ChIP (direct evidence; Wan 2013, PMID 23088601). Strain S288c. Condition: induction in oleate (1-6 h). Genes bound (1):
PIP2

ChIP (direct evidence; Wan 2013, PMID 23088601). Strain S288c. Condition: induction in oleate (1-6 h). Genes negatively regulated (1):
OAF1

ChIP-exo (direct evidence; Rossi 2021, PMID 33692541). Strain BY4741. Condition: YPD medium, 25.C. Genes bound (25):
MEC1, YBR137W, TBS1, APD1, SOR2, HXT15, RIB3, PAC11, PKH1, AQY3, SDS23, OLE1, BRP1, YHK8, RGI2, VHR1, HXT16, SOR1, RPM2, TGL3, PRE5, YMR315W, GIP3, ISU1, YPR196W

Microarray analysis - WT vs TF Deletion (indirect evidence; Reimand 2010, PMID 20385592). Strain BY4741; S288C; R1158. Condition: Standard YPD conditions Dataset ewxtracted from The Longhorn Array Database (LAD). Transcription factor gene deletion. Genes negatively regulated (28):
PHO5, MEC1, BIK1, CYK3, BSC1, YGR139W, ECL1, PHO12, YKR032W, YLR297W, SKI2, ZDS2, PML39, MSS1, RCH1, NDE1, TOP2, AQR1, ARE2, FRE4, YNR066C, ENB1, FIT2, YAT1, OSH1,
PHO11, ECM2, NET1

RT-PCR - wt vs TF mutant (indirect evidence; Wan 2013, PMID 23088601). Strain S288c. Condition: induction in oleate (1-6 h). Genes negatively regulated (3):
CTA1, POX1, POT1

Microarray analysis - wt vs TF mutant (indirect evidence; Smith 2007, PMID 17551510). Strain BY4742 or BY4739. Condition: 5-h induction in oleate. Genes positively regulated (43):
PHO5, CYC8, RSA4, OSH2, PDS1, SND1, HXT7, CIN8, EAF5, IES5, RIM15, LOC1, YGR022C, YGR025W, PRM10, SET4, PAM16, YJR114W, MCM22, RRP14, ASP3-4, RIF2, SUB1, HOT1, GYL1,
BNI1, THO2, TRM10, NUF2, VPS21, IES4, MOD5, YOR338W, YPL261C, RPL43A, YPR076W, LEC1, AI4, CDC19, MAK16, IKS1, YLR256W-A, YOR142W-A

Microarray analysis - wt vs TF mutant (indirect evidence; Smith 2007, PMID 17551510). Strain BY4742 or BY4739. Condition: 5-h induction in oleate. Genes negatively regulated (33):
YBR116C, SPO23, YCL023C, ADY2, HXT15, HO, NDE2, YDL041W, ATO3, YDR444W, ICL1, SER3, RTC3, VHR1, SET2, HOC1, BNA2, THI11, YLR031W, RGR1, YLR349W, CAT2, SIP18, MRE11, YMR294W-A,
TGL3, MLS1, MDH2, YOR072W, ARL3, YPR146C, YPR172W, ZAP1

Microarray analysis - WT vs TF Deletion (indirect evidence; Reimand 2010, PMID 20385592). Strain BY4741; S288C; R1158. Condition: Standard YPD conditions Dataset ewxtracted from The Longhorn Array Database (LAD). Transcription factor gene deletion. Genes positively regulated (90):
OPY1, GPX2, YPT10, TSC10, GGC1, PCL2, GCV1, YDR209C, GIC2, MRP1, SMB1, VHR2, UBC6, YFR006W, QCR6, ERJ5, MCY1, YGR079W, CLB1, ARG4, CUP1-1, ARO9, CRP1, RPN10, AYR1,
RPI1, YJL118W, NNF1, RSM7, MCR1, CWP2, CWP1, ASK1, YKR012C, PRY2, OAF3, PTR2, HIF1, RTT109, COX12, MLO50, SIC1, ICT1, TOS4, PEX13, MSS51, YLR269C, YLR294C, NIT3, LSM3,
GTR1, YOX1, ABF2, FDO1, GCV2, CLN1, GAS3, SCS7, GOT1, PRE5, RFA2, ZIM17, TOS6, PCL1, MRPL10, RHO5, DMA2, MIC27, RAS2, HHT2, ARC35, GRE2, PRE6, OPI10, WHI2,
CDC21, FRT1, MSC6, SCP1, CUP9, SVS1, MRP51, SSU1, PHO85, SWI1, LSP1, TIP41, GCV3, ETR1, MRPL8
